PCNA-MLH1-PMS1 complex

Organism: Homo sapiens

Subunits
DNA mismatch repair protein Mlh1 (MLH1, UniProt P40692). Heterodimerizes with PMS2 to form MutL alpha, a component of the post-replicative DNA mismatch repair system (MMR). DNA repair is initiated by MutS alpha (MSH2-MSH6) or MutS beta (MSH2-MSH6) binding to a dsDNA mismatch, then MutL alpha is recruited to the heteroduplex. Assembly of the MutL-MutS-heteroduplex ternary complex in presence of RFC and PCNA is sufficient to activate endonuclease activity of PMS2. It introduces single-strand breaks near the mismatch and thus generates new entry points for the exonuclease EXO1 to degrade the strand containing the mismatch. DNA methylation would prevent cleavage and therefore assure that only the newly mutated DNA strand is going to be corrected. MutL alpha (MLH1-PMS2) interacts physically with the clamp loader subunits of DNA polymerase III, suggesting that it may play a role to recruit the DNA polymerase III to the site of the MMR. Also implicated in DNA damage signaling, a process which induces cell cycle arrest and can lead to apoptosis in case of major DNA damages. Heterodimerizes with MLH3 to form MutL gamma which plays a role in meiosis.
Proliferating cell nuclear antigen (PCNA, UniProt P12004)
PMS1 protein homolog 1 (PMS1, UniProt P54277). Probably involved in the repair of mismatches in DNA.